(1R)-1,2,10,10a-tetrahydrophenazine-1-carboxylate (cpd23679) in ModelSEED biochemistry

formula C14H8N2O4, charge -2, mass 228.0; SMILES [O-]C([O-])=c1cccc2nc3/c(=C(\[O-])O)cccc3[nH+]c12; InChIKey VWPZUGCKJHVMME-UHFFFAOYSA-L

Synonyms: 5,10-dihydrophenazine-1,6-dicarboxylate; 9,10-dihydrophenazine-1,6-dicarboxylate

MetaCyc CPD-12988; ChEBI 131979

Formed in:
- H2O [inside] + ATP [inside] + (1R)-1,2,10,10a-tetrahydrophenazine-1-carboxylate [inside] => ADP [inside] + Phosphate [inside] + H+ [inside] + (1R)-1,2,10,10a-tetrahydrophenazine-1-carboxylate [outside] (rxn18734, EC 3.6.3.44)
- O2 + H+ + (1R,6R)-1,2,5,5a,6,7-hexahydrophenazine-1,6-dicarboxylate => CO2 + H2O2 + (1R)-1,2,10,10a-tetrahydrophenazine-1-carboxylate (rxn22318)
Consumed in:
- 2 Acceptor + (1R)-1,2,10,10a-tetrahydrophenazine-1-carboxylate <=> phenazine-1-carboxylic acid + 2 Donor-H2 (rxn22317)
- O2 + (1R)-1,2,10,10a-tetrahydrophenazine-1-carboxylate => H2O2 + Phenazine-1,6-dicarboxylate (rxn41421)
- (1R)-1,2,10,10a-tetrahydrophenazine-1-carboxylate => (5aS)-5,5a-dihydrophenazine-1,6-dicarboxylate (rxn47950)